Mir129 (MGI:MGI:2676814)
Organism: Mus musculus
Type: Gene Ontology causal activity model

Annotated activities:
- Mir129 has mRNA base-pairing post-transcriptional repressor activity; input Kcna1 [direct assay: PMID 23836929]
- Mir129 acts causally upstream of or within long-term synaptic potentiation [expression pattern: PMID 25858512]
- Mir129 acts causally upstream of or within miRNA-mediated post-transcriptional gene silencing [mutant phenotype: PMID 23836929]
- Mir129 acts causally upstream of or within negative regulation of gene expression (input Kcna1) [mutant phenotype: PMID 23836929]
- Mir129 acts causally upstream of or within miRNA-mediated gene silencing by inhibition of translation [direct assay: PMID 23836929]
- Mir129 acts causally upstream of or within negative regulation of gene expression (input Mapk1) [mutant phenotype: PMID 23836929]
- Mir129 acts causally upstream of or within cellular response to leukemia inhibitory factor [expression pattern: PMID 20439489]